# Bisphenol A ethoxylate diacrylate
KEGG compound C15209

## Properties
Formula: C25H28O6
Exact mass: 424.1886
Mol weight: 424.4862

## Cross-references
CAS: 24447-78-7
PubChem: 17396206
ChEBI: 79722
NIKKAJI: J287.250A
